RHEA:51432: (S)-1-aminoethylphosphonate + acetyl-CoA = [(1S)-1-acetamidoethyl]phosphonate + CoA

Left side:
- (S)-1-aminoethylphosphonate [(S)-(1-aminoethyl)phosphonate]: CHEBI:134098; formula C2H7NO3P, charge -1; SMILES C[C@@H]([NH3+])P(=O)([O-])[O-]
- acetyl-CoA [acetyl-CoA(4−)]: CHEBI:57288; formula C23H34N7O17P3S, charge -4; SMILES CC(=O)SCCNC(=O)CCNC(=O)[C@H](O)C(C)(C)COP(=O)([O-])OP(=O)([O-])OC[C@H]1O[C@@H](n2cnc3c(N)ncnc32)[C@H](O)[C@@H]1OP(=O)([O-])[O-]
Right side:
- [(1S)-1-acetamidoethyl]phosphonate [[(S)-1-acetamidoethyl]phosphonate(1−)]: CHEBI:134099; formula C4H9NO4P, charge -1; SMILES CC(=O)N[C@H](C)P(=O)([O-])O
- CoA [coenzyme A(4−)]: CHEBI:57287; formula C21H32N7O16P3S, charge -4; SMILES CC(C)(COP(=O)([O-])OP(=O)([O-])OC[C@H]1O[C@@H](n2cnc3c(N)ncnc32)[C@H](O)[C@@H]1OP(=O)([O-])[O-])[C@@H](O)C(=O)NCCC(=O)NCCS
Reaction SMILES (left to right): C[C@@H]([NH3+])P(=O)([O-])[O-].CC(=O)SCCNC(=O)CCNC(=O)[C@H](O)C(C)(C)COP(=O)([O-])OP(=O)([O-])OC[C@H]1O[C@@H](N2C=NC3=C2N=CN=C3N)[C@H](O)[C@@H]1OP(=O)([O-])[O-]>>CC(=O)N[C@H](C)P(=O)([O-])O.CC(C)(COP(=O)([O-])OP(=O)([O-])OC[C@H]1O[C@@H](N2C=NC3=C2N=CN=C3N)[C@H](O)[C@@H]1OP(=O)([O-])[O-])[C@@H](O)C(=O)NCCC(=O)NCCS
Status: approved, chemically balanced.
Cross-references: EcoCyc RXN-17960; MetaCyc RXN-17960

Enzymes curated in Swiss-Prot (2 proteins, 2 organisms):
- Escherichia coli (strain K12): phnO, Aminoalkylphosphonate N-acetyltransferase (P16691; experimental; PMID:23056305)
- Salmonella typhimurium (strain LT2 / SGSC1412 / ATCC 700720): phnO, Aminoalkylphosphonate N-acetyltransferase (Q8ZKE6; experimental; PMID:16503658)

Literature: PMID:16503658, PMID:23056305
